Organism: Arabidopsis thaliana
Source: AraCyc 15.0

Steps:
1. glycerol + ATP => H+ + sn-glycerol 3-phosphate + ADP (EC 2.7.1.30)
   enzyme: glycerol kinase, encoded by AT1G80460.1; Km ATP 280 µM, glycerol 60 µM; located in cytosol; evidence: experimental, PMID 14756771. Note: The optimum pH is between 8.5 and 9.0.
2. an electron-transfer quinone + sn-glycerol 3-phosphate [in] => an electron-transfer quinol + glycerone phosphate [in] (EC 1.1.5.3)
   enzyme: glycerol-3-phosphate dehydrogenase, encoded by SDP6 (AT3G10370.1); located in mitochondrion; evidence: computational

Genes (2): NHO1, SDP6

This is the pathway glycerol degradation I

Identifier: PWY-4261
Pathway class: Glycerol Degradation; Fatty Acid and Lipid Degradation
Linked pathways: glycerol -> triacylglycerol degradation
Evidence: experimental
References: PMID 12586344, 14756771

Summary:
In higher plants, the primary seed storage reserve is triacylglycerol. During seed germination, triacylglycerol is broken down to fatty acids and glycerol. Fatty acids are converted to sucrose via glyoxylate cycle to support seedling growth. Radio tracer experiments have also demonstrated that glycerol can be converted to sucrose as well. The contribution of carbon stored as glycerol is relatively small, being estimated of 5% of the total carbon. Two possible routes of glycerol catabolism have been proposed. In the first pathway, glycerol is phosphorylated to glycerol-3-phosphate by glycerol kinase, and then converted to dihydroxyacetone phosphate by glycerol-3-phosphate dehydrogenase. In the second pathway, glycerol is coverted to dihydroxyacetone by NAD-dependent glycerol dehydrogenase, and then phosphorylated to dihydroxyacetone phosphate by dihydroxyacetone kinase. The assertion of the first pathway, not the second pathway, in plants is supported by the following evidence: glycerol kinase and glycerol-3-phosphate dehydrogenase activities are detected in germinating seeds, whereas NAD-dependent glycerol dehydrogenase activity is not; the highest expression of the glycerol kinase and the FAD-dependent glycerol-3-phosphate dehydrogenase genes are detected during seed germination; the glycerol kinase mutant, gli1, of Arabidopsis is disrupted in glycerol catabolism and accumulates glycerol. It is worth noting that, in addition to the mitochondrial FAD-dependent glycerol-3-phosphate dehydrogenase, plants also have cytosolic and plastidial NAD-dependent glycerol-3-phosphate dehydrogenase that can convert glycerol-3-phosphate to dihydroxyacetone phosphate. But the NAD-dependent glycerol-3-phosphate dehydrogenase is unlikely to be involved in glycerol degradation since the equilibrium constant favors the synthesis of glycerol-3-phosphate. The product of glycerol degradation, dihydroxyacetone phosphate, can be converted to sugars via gluconeogenesis.
